Compound: Pyrimidine 5'-deoxynucleotide
KEGG compound C08249

## Properties
- Formula: C9H14N2O6P
- Exact mass: 277.0589
- Mol weight: 277.19

## Reactions
- Cyclobutadipyrimidine <=> 2 Pyrimidine 5'-deoxynucleotide (R00034, EC 4.1.99.3)

## Comment
- Generic compound in reaction hierarchy

## Cross-references
- PubChem: 10448
- ChEBI: 8676
- NIKKAJI: J2.765.430D
